MNXR104654: Sulfite reductase (cytochrome) periplasmic

Reaction: hydrogen sulfide + 6 Periplasmic cytochromes c type oxidized + 3 H2O = 6 Periplasmic cytochromes c type - reduced + sulfite
Not balanced or not checked.
Compounds:
- hydrogen sulfide (MNXM1366460; chebi:29919), HS, charge -1, SMILES [H][S-]
- Periplasmic cytochromes c type oxidized (MNXM146440; biggM:ppco)
- H2O (WATER; mnx:WATER), H2O, charge 0, SMILES [H]O[H]
- Periplasmic cytochromes c type - reduced (MNXM146439; biggM:ppcr)
- sulfite (MNXM726339; chebi:17359), O3S, charge -2, SMILES O=S([O-])[O-]

The same reaction in each source database:
- BiGG SULRpp (Sulfite reductase (cytochrome) periplasmic): 3 H2O H2O + Hydrogen sulfide + 6 Periplasmic cytochromes c type oxidized = 8 H+ + Sulfite + 6 Periplasmic cytochromes c type - reduced
